Curated chemical-gene interactions, Comparative Toxicogenomics Database (part 4 of 4)
Organism: Mus musculus

- [the compound co-treated with Tretinoin] results in decreased expression of ZSCAN4F mRNA (PMID 30951980)

Effects on cell and tissue processes:
- the compound affects 1,2-diacyl-sn-glycero-3-phosphocholine metabolic process, in Liver (PMID 38685157)
- [the compound affects 1,2-diacyl-sn-glycero-3-phosphocholine metabolic process] which results in decreased abundance of Glycerylphosphorylcholine, in Liver (PMID 38685157)
- the compound affects adenine metabolic process, in Liver (PMID 38685157)
- [the compound affects adenine metabolic process] which results in increased abundance of 3-methyladenine, in Liver (PMID 38685157)
- [the compound affects adenine metabolic process] which results in increased abundance of Adenine, in Liver (PMID 38685157)
- the compound affects adenosine metabolic process, in Liver (PMID 38685157)
- [the compound affects adenosine metabolic process] which results in decreased abundance of 5'-methylthioadenosine, in Liver (PMID 38685157)
- the compound affects alkaloid metabolic process, in Liver (PMID 38685157)
- [the compound affects alkaloid metabolic process] which results in increased abundance of cepharadione A, in Liver (PMID 38685157)
- the compound affects amine metabolic process, in Liver (PMID 38685157)
- [the compound affects amine metabolic process] which results in decreased abundance of aniline, in Liver (PMID 38685157)
- [the compound affects amine metabolic process] which results in increased abundance of acetonyltrimethylammonium, in Liver (PMID 38685157)
- [the compound affects amine metabolic process] which results in increased abundance of Choline, in Liver (PMID 38685157)
- [the compound affects amine metabolic process] which results in increased abundance of Methenamine, in Liver (PMID 38685157)
- [the compound affects amine metabolic process] which results in increased abundance of tele-methylhistamine, in Liver (PMID 38685157)
- [the compound affects amine metabolic process] which results in increased abundance of vanillylamine, in Liver (PMID 38685157)
- the compound affects amino acid metabolic process, in Liver (PMID 38685157)
- [the compound affects amino acid metabolic process] which results in decreased abundance of sulfolithocholylglycine, in Liver (PMID 38685157)
- [the compound affects amino acid metabolic process] which results in increased abundance of Azetidinecarboxylic Acid, in Liver (PMID 38685157)
- [the compound affects amino acid metabolic process] which results in increased abundance of Glutamine, in Liver (PMID 38685157)
- [the compound affects amino acid metabolic process] which results in increased abundance of Histidine, in Liver (PMID 38685157)
- [the compound affects amino acid metabolic process] which results in increased abundance of Lysine, in Liver (PMID 38685157)
- [the compound affects amino acid metabolic process] which results in increased abundance of Methionine, in Liver (PMID 38685157)
- [the compound affects amino acid metabolic process] which results in increased abundance of N-acetylhistidine, in Liver (PMID 38685157)
- [the compound affects amino acid metabolic process] which results in increased abundance of Pyrrolidonecarboxylic Acid, in Liver (PMID 38685157)
- [the compound affects amino acid metabolic process] which results in increased abundance of Threonine, in Liver (PMID 38685157)
- the compound results in increased apoptotic process, in Macrophages, Cell Line (PMID 31453682)
- the compound results in increased apoptotic process, in RAW 264.7 Cells (PMID 35387338)
- the compound affects baculum development, in Penis (PMID 37164221)
- [Dietary Fats co-treated with the compound] affects bile acid metabolic process, in Liver (PMID 36632902)
- [[Dietary Fats co-treated with the compound] affects bile acid metabolic process] which results in increased abundance of Bile Acids and Salts, in Liver (PMID 36632902)
- the compound affects carboxylic acid metabolic process, in Liver (PMID 38685157)
- [the compound affects carboxylic acid metabolic process] which results in increased abundance of imidazolelactic acid, in Liver (PMID 38685157)
- the compound affects carnitine metabolic process, in Liver (PMID 38685157)
- [the compound affects carnitine metabolic process] which results in increased abundance of 3-dehydrocarnitine, in Liver (PMID 38685157)
- [the compound affects carnitine metabolic process] which results in increased abundance of 3-methylglutarylcarnitine, in Liver (PMID 38685157)
- the compound results in increased cell death, in RAW 264.7 Cells (PMID 35387338)
- the compound analog results in decreased cellular metabolic process, in Embryo, Mammalian, Fibroblasts (PMID 34474090)
- the compound promotes the reaction [Palmitates results in decreased cellular metabolic process], in Embryo, Mammalian, Fibroblasts, Cells, Cultured (PMID 32976987)
- the compound results in decreased cellular metabolic process, in Embryo, Mammalian, Fibroblasts (PMID 34474090)
- the compound results in decreased cellular metabolic process, in Pancreas, Glucagon-Secreting Cells, Cell Line, Tumor (PMID 36674557)
- the compound results in increased cellular response to DNA damage stimulus, in Oocytes (PMID 29102535)
- the compound results in increased ceramide biosynthetic process, in Macrophages, Cell Line (PMID 31453682)
- the compound affects cholesterol metabolic process, in Serum (PMID 38685157)
- [the compound affects cholesterol metabolic process] which results in increased abundance of Cholesterol, LDL, in Serum (PMID 38685157)
- [Dietary Fats co-treated with the compound] affects cholesterol metabolic process, in Liver (PMID 36632902)
- [[Dietary Fats co-treated with the compound] affects cholesterol metabolic process] which results in decreased abundance of Cholesterol, in Liver (PMID 36632902)
- [[Dietary Fats co-treated with the compound] affects cholesterol metabolic process] which results in decreased abundance of Cholesterol Esters, in Liver (PMID 36632902)
- the compound affects choline metabolic process, in Liver (PMID 38685157)
- [the compound affects choline metabolic process] which results in increased abundance of Phosphorylcholine, in Liver (PMID 38685157)
- the compound results in increased chromatin remodeling, in Hepatocytes, Cell Line, Transformed (PMID 38685157)
- the compound affects coenzyme A metabolic process, in Liver (PMID 38685157)
- [the compound affects coenzyme A metabolic process] which results in decreased abundance of dephosphocoenzyme A, in Liver (PMID 38685157)
- the compound affects creatinine metabolic process, in Liver (PMID 38685157)
- [the compound affects creatinine metabolic process] which results in increased abundance of Creatinine, in Liver (PMID 38685157)
- the compound affects cytosine metabolic process, in Liver (PMID 38685157)
- [the compound affects cytosine metabolic process] which results in increased abundance of 5-Methylcytosine, in Liver (PMID 38685157)
- [the compound affects cytosine metabolic process] which results in increased abundance of Cytosine, in Liver (PMID 38685157)
- the compound results in decreased exploration behavior (PMID 38266696)
- the compound affects fatty acid biosynthetic process, in Liver (PMID 30145421)
- [the compound affects fatty acid biosynthetic process] which results in decreased abundance of Eicosanoic Acids, in Liver (PMID 30145421)
- [the compound affects fatty acid biosynthetic process] which results in decreased abundance of Myristic Acid, in Liver (PMID 30145421)
- the compound affects fatty acid metabolic process, in Serum (PMID 38685157)
- the compound affects fatty acid metabolic process, in Liver (PMID 38685157)
- [the compound affects fatty acid metabolic process] which results in increased abundance of Fatty Acids, Nonesterified, in Serum (PMID 38685157)
- [the compound affects fatty acid metabolic process] which results in increased abundance of oleylamide, in Liver (PMID 38685157)
- [Dietary Fats co-treated with the compound] affects fatty acid metabolic process, in Liver (PMID 36632902)
- [[Dietary Fats co-treated with the compound] affects fatty acid metabolic process] which affects the abundance of Fatty Acids, in Liver (PMID 36632902)
- the compound affects gamma-tubulin complex localization, in Oocytes (PMID 29102535)
- [Glucose co-treated with the compound] results in decreased glucagon secretion, in Pancreas, Glucagon-Secreting Cells, Cell Line, Tumor (PMID 36674557)
- 2-(4-morpholinyl)-8-phenyl-4H-1-benzopyran-4-one inhibits the reaction [the compound results in increased glucose import], in RAW 264.7 Cells (PMID 34147605)
- the compound results in increased glucose import, in RAW 264.7 Cells (PMID 34147605)
- Fulvestrant inhibits the reaction [the compound results in increased glucose import], in RAW 264.7 Cells (PMID 34147605)
- the compound results in decreased glutathione biosynthetic process, in Macrophages, Cell Line, Intracellular Space (PMID 31453682)
- the compound results in decreased glutathione peroxidase activity, in Macrophages, Cell Line, Intracellular Space (PMID 31453682)
- the compound results in increased glycerophospholipid biosynthetic process, in Macrophages, Cell Line (PMID 31453682)
- the compound affects heterocycle metabolic process, in Liver (PMID 38685157)
- [the compound affects heterocycle metabolic process] which results in decreased abundance of piperidine, in Liver (PMID 38685157)
- [the compound affects heterocycle metabolic process] which results in decreased abundance of pyrrolidine, in Liver (PMID 38685157)
- [the compound affects heterocycle metabolic process] which results in increased abundance of 1-monomethylol-5,5-dimethylhydantoin, in Liver (PMID 38685157)
- [the compound affects heterocycle metabolic process] which results in increased abundance of 2,2,6,6-tetramethyl-4-piperidinone, in Liver (PMID 38685157)
- [the compound affects heterocycle metabolic process] which results in increased abundance of 2-hydroxypyridine, in Liver (PMID 38685157)
- [the compound affects heterocycle metabolic process] which results in increased abundance of 2-pyrrolidone, in Liver (PMID 38685157)
- [the compound affects heterocycle metabolic process] which results in increased abundance of 3-aminopiperidine-2-one, in Liver (PMID 38685157)
- [the compound affects heterocycle metabolic process] which results in increased abundance of 6-hydroxynicotinic acid, in Liver (PMID 38685157)
- [the compound affects heterocycle metabolic process] which results in increased abundance of arecaidine, in Liver (PMID 38685157)
- [the compound affects heterocycle metabolic process] which results in increased abundance of delta(1)-piperidine-2-carboxylic acid, in Liver (PMID 38685157)
- [the compound affects heterocycle metabolic process] which results in increased abundance of Edaravone, in Liver (PMID 38685157)
- [the compound affects heterocycle metabolic process] which results in increased abundance of fagomine, in Liver (PMID 38685157)
- [the compound affects heterocycle metabolic process] which results in increased abundance of imidazoleacetic acid, in Liver (PMID 38685157)
- [the compound affects heterocycle metabolic process] which results in increased abundance of methylimidazoleacetic acid, in Liver (PMID 38685157)
- [the compound affects heterocycle metabolic process] which results in increased abundance of Niacinamide, in Liver (PMID 38685157)
- [the compound affects heterocycle metabolic process] which results in increased abundance of nicotinamide N-oxide, in Liver (PMID 38685157)
- [the compound affects heterocycle metabolic process] which results in increased abundance of N-Nitrosopyrrolidine, in Liver (PMID 38685157)
- [the compound affects heterocycle metabolic process] which results in increased abundance of pipecolic acid, in Liver (PMID 38685157)
- [the compound affects heterocycle metabolic process] which results in increased abundance of quindoxin, in Liver (PMID 38685157)
- the compound results in decreased histone H3-K27 acetylation, in Oocytes (PMID 29102535)
- the compound results in increased histone H3-K27 acetylation, in Hepatocytes, Cell Line, Transformed (PMID 38685157)
- the compound results in decreased histone H3-K9 trimethylation, in Oocytes (PMID 29102535)
- the compound affects indole metabolic process, in Liver (PMID 38685157)
- [the compound affects indole metabolic process] which results in decreased abundance of 6-hydroxy-5-methoxyindole glucuronide, in Liver (PMID 38685157)
- [the compound affects indole metabolic process] which results in increased abundance of 6-hydroxy-1H-indole-3-acetamide, in Liver (PMID 38685157)
- [the compound affects indole metabolic process] which results in increased abundance of indole-3-carbaldehyde, in Liver (PMID 38685157)
- the compound affects kynurenine metabolic process, in Serum (PMID 38266696)
- the compound affects kynurenine metabolic process, in Prefrontal Cortex (PMID 38266696)
- the compound affects kynurenine metabolic process, in Hippocampus (PMID 38266696)
- the compound affects kynurenine metabolic process, in Liver (PMID 38266696)
- [the compound affects kynurenine metabolic process] which results in decreased abundance of Kynurenic Acid, in Prefrontal Cortex (PMID 38266696)
- [the compound affects kynurenine metabolic process] which results in decreased abundance of Kynurenic Acid, in Hippocampus (PMID 38266696)
- [the compound affects kynurenine metabolic process] which results in decreased abundance of Kynurenic Acid, in Serum (PMID 38266696)
- [the compound affects kynurenine metabolic process] which results in increased abundance of 3-hydroxykynurenine, in Prefrontal Cortex (PMID 38266696)
- [the compound affects kynurenine metabolic process] which results in increased abundance of 3-hydroxykynurenine, in Hippocampus (PMID 38266696)
- [the compound affects kynurenine metabolic process] which results in increased abundance of 3-hydroxykynurenine, in Serum (PMID 38266696)
- [the compound affects kynurenine metabolic process] which results in increased abundance of 3-hydroxykynurenine, in Liver (PMID 38266696)
- [the compound affects kynurenine metabolic process] which results in increased abundance of Kynurenic Acid, in Liver (PMID 38266696)
- [the compound affects kynurenine metabolic process] which results in increased abundance of Kynurenine, in Serum (PMID 38266696)
- [the compound affects kynurenine metabolic process] which results in increased abundance of Kynurenine, in Prefrontal Cortex (PMID 38266696)
- [the compound affects kynurenine metabolic process] which results in increased abundance of Kynurenine, in Hippocampus (PMID 38266696)
- [the compound affects kynurenine metabolic process] which results in increased abundance of Kynurenine, in Liver (PMID 38266696)
- 2-(4-morpholinyl)-8-phenyl-4H-1-benzopyran-4-one inhibits the reaction [[the compound affects lactate metabolic process] which results in increased abundance of Lactic Acid], in RAW 264.7 Cells, Extracellular Fluid (PMID 34147605)
- the compound affects lactate metabolic process, in RAW 264.7 Cells (PMID 34147605)
- [the compound affects lactate metabolic process] which results in increased abundance of Lactic Acid, in RAW 264.7 Cells, Extracellular Fluid (PMID 34147605)
- Deoxyglucose inhibits the reaction [[the compound affects lactate metabolic process] which results in increased abundance of Lactic Acid], in RAW 264.7 Cells, Extracellular Fluid (PMID 34147605)
- Fulvestrant inhibits the reaction [[the compound affects lactate metabolic process] which results in increased abundance of Lactic Acid], in RAW 264.7 Cells, Extracellular Fluid (PMID 34147605)
- the compound results in increased lipid catabolic process, in Macrophages, Cell Line, Intracellular Space (PMID 31453682)
- [the compound results in increased lipid catabolic process] which results in increased abundance of Malondialdehyde, in Macrophages, Cell Line, Intracellular Space (PMID 31453682)
- the compound promotes the reaction [[Dexamethasone co-treated with 1-Methyl-3-isobutylxanthine co-treated with INS1 protein] results in increased lipid droplet formation], in 3T3-L1 Cells (PMID 32220626)
- the compound results in increased lipid droplet formation, in Hepatocytes, Cell Line, Transformed (PMID 38685157)
- the compound results in increased lipid import into cell, in 3T3-L1 Cells (PMID 38388800)
- the compound affects lipid metabolic process, in 3T3-L1 Cells, Adipocytes (PMID 31820560)
- [the compound affects lipid metabolic process] which results in increased abundance of Lipids, in 3T3-L1 Cells, Adipocytes (PMID 31820560)
- [Dietary Fats co-treated with the compound] affects lipid metabolic process, in Liver (PMID 36632902)
- [[Dietary Fats co-treated with the compound] affects lipid metabolic process] which affects the abundance of phosphatidylethanolamine analog, in Liver (PMID 36632902)
- [[Dietary Fats co-treated with the compound] affects lipid metabolic process] which results in decreased abundance of bis(monoacylglyceryl)phosphate, in Liver (PMID 36632902)
- [[Dietary Fats co-treated with the compound] affects lipid metabolic process] which results in decreased abundance of Diglycerides, in Liver (PMID 36632902)
- [[Dietary Fats co-treated with the compound] affects lipid metabolic process] which results in decreased abundance of Phosphatidylcholines, in Liver (PMID 36632902)
- [[Dietary Fats co-treated with the compound] affects lipid metabolic process] which results in decreased abundance of Phosphatidylcholines analog, in Liver (PMID 36632902)
- [[Dietary Fats co-treated with the compound] affects lipid metabolic process] which results in decreased abundance of phosphatidylethanolamine, in Liver (PMID 36632902)
- [Dietary Fats co-treated with the compound] results in increased lipid oxidation, in Liver (PMID 36632902)
- [[Dietary Fats co-treated with the compound] results in increased lipid oxidation] which results in decreased abundance of Malondialdehyde, in Liver (PMID 36632902)
- the compound results in increased macrophage activation, in RAW 264.7 Cells (PMID 34147605)
- Deoxyglucose inhibits the reaction [the compound results in increased macrophage activation], in RAW 264.7 Cells (PMID 34147605)
- the compound affects male gonad development, in Testis (PMID 37164221)
- the compound results in decreased meiotic chromosome movement towards spindle pole, in Oocytes (PMID 29102535)
- the compound results in decreased meiotic spindle organization, in Oocytes (PMID 29102535)
- the compound results in increased microglial cell activation, in Prefrontal Cortex (PMID 38266696)
- the compound results in increased microglial cell activation, in CA1 Region, Hippocampal (PMID 38266696)
- the compound results in increased microglial cell activation, in CA3 Region, Hippocampal (PMID 38266696)
- the compound results in increased microglial cell activation, in Dentate Gyrus (PMID 38266696)
- [the compound results in increased microglial cell activation] which results in increased expression of AIF1 protein, in Prefrontal Cortex (PMID 38266696)
- [the compound results in increased microglial cell activation] which results in increased expression of AIF1 protein, in CA1 Region, Hippocampal (PMID 38266696)
- [the compound results in increased microglial cell activation] which results in increased expression of AIF1 protein, in CA3 Region, Hippocampal (PMID 38266696)
- [the compound results in increased microglial cell activation] which results in increased expression of AIF1 protein, in Dentate Gyrus (PMID 38266696)
- the compound analog results in decreased mitochondrial permeability transition pore complex, in Embryo, Mammalian, Fibroblasts, Mitochondria (PMID 34474090)
- the compound affects monounsaturated fatty acid biosynthetic process, in Liver (PMID 30145421)
- the compound results in decreased monounsaturated fatty acid biosynthetic process, in Macrophages, Cell Line (PMID 31453682)
- the compound affects NAD metabolic process, in Prefrontal Cortex (PMID 38266696)
- the compound affects NAD metabolic process, in Hippocampus (PMID 38266696)
- [the compound affects NAD metabolic process] which results in decreased abundance of NAD, in Prefrontal Cortex (PMID 38266696)
- [the compound affects NAD metabolic process] which results in decreased abundance of NAD, in Hippocampus (PMID 38266696)
- the compound results in increased negative regulation of neurogenesis, in Lateral Ventricles (PMID 36706583)
- the compound results in increased negative regulation of organ growth, in Colon (PMID 35278557)
- the compound results in increased negative regulation of polarized epithelial cell differentiation, in Colon, Goblet Cells (PMID 35278557)
- the compound affects nitrile metabolic process, in Liver (PMID 38685157)
- [the compound affects nitrile metabolic process] which results in increased abundance of acetone cyanohydrin, in Liver (PMID 38685157)
- the compound affects olfactory behavior (PMID 36706583)
- the compound results in decreased oocyte maturation, in Oocytes (PMID 29102535)
- [the compound results in decreased oocyte maturation] which results in decreased polar body extrusion after meiotic divisions, in Oocytes (PMID 29102535)
- the compound affects peptide metabolic process, in Liver (PMID 38685157)
- [the compound affects peptide metabolic process] which results in decreased abundance of Carnosine, in Liver (PMID 38685157)
- [the compound affects peptide metabolic process] which results in decreased abundance of glutamylalanine, in Liver (PMID 38685157)
- [the compound affects peptide metabolic process] which results in decreased abundance of Glutathione, in Liver (PMID 38685157)
- [the compound affects peptide metabolic process] which results in decreased abundance of lysylvaline, in Liver (PMID 38685157)
- [the compound affects peptide metabolic process] which results in decreased abundance of prolyl-proline, in Liver (PMID 38685157)
- the compound affects phosphatidylcholine acyl-chain remodeling, in Macrophages, Cell Line (PMID 31453682)
- the compound affects phosphatidylethanolamine acyl-chain remodeling, in Macrophages, Cell Line (PMID 31453682)
- the compound affects phosphatidylethanolamine biosynthetic process, in Macrophages, Cell Line (PMID 31453682)
- the compound results in decreased phosphatidylserine biosynthetic process, in Macrophages, Cell Line (PMID 31453682)
- the compound results in decreased polar body extrusion after meiotic divisions, in Oocytes (PMID 29102535)
- the compound inhibits the reaction [Lipopolysaccharides results in increased positive regulation of cell population proliferation], in Spleen, B-Lymphocytes (PMID 32023790)
- the compound results in increased positive regulation of myoblast fusion, in Myoblasts, Cell Line (PMID 32750123)
- the compound results in increased positive regulation of myoblast proliferation, in Myoblasts, Cell Line (PMID 32750123)
- the compound affects prostaglandin metabolic process, in Liver (PMID 38685157)
- [the compound affects prostaglandin metabolic process] which results in increased abundance of 15-deoxy-delta(12,14)-prostaglandin J2, in Liver (PMID 38685157)
- the compound affects purine nucleoside metabolic process, in Liver (PMID 38685157)
- [the compound affects purine nucleoside metabolic process] which results in increased abundance of Guanosine, in Liver (PMID 38685157)
- the compound affects purine nucleotide metabolic process, in Liver (PMID 38685157)
- [the compound affects purine nucleotide metabolic process] which results in increased abundance of adenosine 3'-phosphate-5'-phosphate, in Liver (PMID 38685157)
- the compound results in increased reactive oxygen species biosynthetic process, in Oocytes (PMID 29102535)
- the compound results in increased reactive oxygen species biosynthetic process, in Macrophages, Cell Line, Intracellular Space (PMID 31453682)
- the compound affects reactive oxygen species metabolic process, in Embryo, Mammalian, Fibroblasts, Mitochondria (PMID 34474090)
- [the compound affects reactive oxygen species metabolic process] which results in increased abundance of Reactive Oxygen Species, in Embryo, Mammalian, Fibroblasts, Mitochondria (PMID 34474090)
- the compound analog affects reactive oxygen species metabolic process, in Embryo, Mammalian, Fibroblasts, Mitochondria (PMID 34474090)
- [the compound analog affects reactive oxygen species metabolic process] which results in increased abundance of Reactive Oxygen Species, in Embryo, Mammalian, Fibroblasts, Mitochondria (PMID 34474090)
- the compound affects salicylic acid metabolic process, in Liver (PMID 38685157)
- [the compound affects salicylic acid metabolic process] which results in increased abundance of Mesalamine, in Liver (PMID 38685157)
- the compound affects serotonin metabolic process, in Prefrontal Cortex (PMID 38266696)
- the compound affects serotonin metabolic process, in Hippocampus (PMID 38266696)
- [the compound affects serotonin metabolic process] which results in decreased abundance of Serotonin, in Prefrontal Cortex (PMID 38266696)
- [the compound affects serotonin metabolic process] which results in decreased abundance of Serotonin, in Hippocampus (PMID 38266696)
- the compound results in decreased sphingomyelin biosynthetic process, in Macrophages, Cell Line (PMID 31453682)
- the compound results in increased sphingosine biosynthetic process, in Macrophages, Cell Line (PMID 31453682)
- the compound affects sphingosine metabolic process, in Liver (PMID 38685157)
- [the compound affects sphingosine metabolic process] which results in increased abundance of safingol, in Liver (PMID 38685157)
- the compound affects steroid metabolic process, in Liver (PMID 38685157)
- [the compound affects steroid metabolic process] which results in decreased abundance of sulfolithocholylglycine, in Liver (PMID 38685157)
- [the compound affects steroid metabolic process] which results in increased abundance of 7-ketolithocholic acid, in Liver (PMID 38685157)
- the compound results in decreased superoxide dismutase activity, in Macrophages, Cell Line, Intracellular Space (PMID 31453682)
- the compound affects tartrate metabolic process, in Liver (PMID 38685157)
- [the compound affects tartrate metabolic process] which results in increased abundance of diethyl tartrate, in Liver (PMID 38685157)
- the compound affects taurine metabolic process, in Liver (PMID 38685157)
- [the compound affects taurine metabolic process] which results in increased abundance of Taurine, in Liver (PMID 38685157)
- the compound affects thiazole metabolic process, in Liver (PMID 38685157)
- [the compound affects thiazole metabolic process] which results in increased abundance of 2-acetylthiazole, in Liver (PMID 38685157)
- [Dietary Fats co-treated with the compound] affects triglyceride metabolic process, in Liver (PMID 36632902)
- [[Dietary Fats co-treated with the compound] affects triglyceride metabolic process] which results in decreased abundance of Triglycerides, in Liver (PMID 36632902)
- the compound affects tryptophan metabolic process, in Hippocampus (PMID 38266696)
- the compound affects tryptophan metabolic process, in Prefrontal Cortex (PMID 38266696)
- the compound affects tryptophan metabolic process, in Serum (PMID 38266696)
- the compound affects tryptophan metabolic process, in Liver (PMID 38266696)
- [the compound affects tryptophan metabolic process] which results in decreased abundance of Tryptophan, in Serum (PMID 38266696)
- [the compound affects tryptophan metabolic process] which results in increased abundance of 3-hydroxykynurenine, in Serum (PMID 38266696)
- [the compound affects tryptophan metabolic process] which results in increased abundance of Tryptophan, in Hippocampus (PMID 38266696)
- [the compound affects tryptophan metabolic process] which results in increased abundance of Tryptophan, in Prefrontal Cortex (PMID 38266696)
- [the compound affects tryptophan metabolic process] which results in increased abundance of Tryptophan, in Liver (PMID 38266696)

Compound: bisphenol F (MeSH C000611646)
